Reaction: Dihydrokalafungin <-> Medermycin (SABIO-RK)
Pathways: Biosynthesis of type II polyketide products
KEGG Reaction: R06698